Caption: Schematic of how chronic stress may promote injury in chronic HBV/HCV. Hypothalamic–pituitary–adrenal (HPA) and sympathetic–adrenal–medullary (SAM) axis activation modulates Kupffer cell function via adrenergic signaling, increasing pro-inflammatory cytokines (e.g., IL-1β, TNF-α) and ROS. Stress also increases intestinal permeability (via CRF and mast cells), permitting portal translocation of LPS and TLR4 engagement on Kupffer cells. These pathways contribute to impaired antiviral clearance (↓Th1, ↑IL-10, Treg expansion), reduced NK-cell cytotoxicity, hepatocyte injury, and fibrosis.ACTH = adrenocorticotropic hormone; CRF = corticotropin-releasing factor; HPA = hypothalamic–pituitary–adrenal; HCC = hepatocellular carcinoma; LPS = lipopolysaccharide; NK = natural killer; ROS = reactive oxygen species; SAM = sympathetic–adrenal–medullary; TLR4 = toll-like receptor 4; Treg = regulatory T cell.Figure created by the authors as synthesized from the literature review
Paper: Impact of Allostatic Load on Chronic Hepatitis B and C: A Narrative Review. Alexander Muacevic, et al. Cureus. 2025 Sep 13;17(9). PMC12519038, F2
Pathway figure: Chronic stress and neuroimmune disruption in chronic hepatitis
